Automatic matches of the figure's words to Homo sapiens gene names (unchecked): ODC1, SMOX, SRM, SAT1, SMS

Caption: Polyamine metabolic pathway with differential expression genes and reporter metabolites highlighted. Metabolites are shown as bricks and reporter metabolites are highlighted in red. Arrows represent metabolic reactions, and the genes related to the reactions are annotated closely to the arrows. The genes in red are significantly up-regulated in the differential expression analysis, and the reporter metabolites and genes with a star are border line significant (FDR ~ 0.1).
Paper: Elucidating the Reprograming of Colorectal Cancer Metabolism Using Genome-Scale Metabolic Modeling. Cheng Zhang, et al. Front Oncol. 2019;9:681. PMC6682621, F2
Pathway figure: Polyamine metabolic pathway with differential expression genes and reporter metabolites highlighted
